Cyproterone Acetate
Danio rerio, Comparative Toxicogenomics Database, MeSH D017373

Interactions in context:
- Cyproterone Acetate inhibits the reaction [[6-fluorotestosterone co-treated with Norgestrel] binds to and results in increased activity of AR protein] (PMID 33049310)
- Cyproterone Acetate binds to and results in increased activity of ESR1 protein (PMID 33049310)
- Cyproterone Acetate binds to and results in increased activity of ESR2A protein (PMID 33049310)
- Cyproterone Acetate binds to and results in increased activity of ESR2B protein (PMID 33049310)
